Pathway figure: The Blood–Brain Barrier for Drug Delivery to Brain
Paper: Modulation of the Blood–Brain Barrier for Drug Delivery to Brain. Liang Han. Pharmaceutics. 2021 Dec;13(12):2024. PMC8708282, F4

Caption: The signaling pathway of glutamate/NMDA-R/COX-2/prostaglandin E2 EP1 receptor induces the upregulation of efflux transports in epilepsy.
